Disease: Aniridia
KEGG disease H00635
Category: Congenital malformation

Aniridia is a congenital, bilateral ocular malformation defined as iris aplasia or hypoplasia. It can be either isolated or accompanied by other ocular defects. Aniridia is caused by decreased dosage of the PAX6, a master regulatory gene that induces eye formation in a broad range of animals. Recently, it has been reported that aniridia is also caused by heterozygous mutations in the ELP4 gene and TRIM44 gene.

[Genes]
- (AN1) PAX6 (paired box 6)
- (AN2) ELP4 (elongator acetyltransferase complex subunit 4)
- (AN3) TRIM44 (tripartite motif containing 44)

[Parent group]
- Anterior segment dysgenesis

[Classification]
- Human diseases in ICD-11 classification > 20 Developmental anomalies > Structural developmental anomalies primarily affecting one body system > Structural developmental anomalies of the eye, eyelid or lacrimal apparatus > LA11  Structural developmental anomalies of the anterior segment of eye

[Cross-references]
- ICD-11: LA11.3
- MeSH: D015783
- OMIM: 106210 617141 617142

[References]
- Kokotas H and Petersen MB. Clinical and molecular aspects of aniridia. Clin Genet 77:409-20 (2010) doi:10.1111/j.1399-0004.2010.01372.x
- Crolla JA and van Heyningen V. Frequent chromosome aberrations revealed by molecular cytogenetic studies in patients with aniridia. Am J Hum Genet 71:1138-49 (2002) PMID:12386836 [AN1]
- Bhatia S et al. Disruption of autoregulatory feedback by a mutation in a remote, ultraconserved PAX6 enhancer causes aniridia. Am J Hum Genet 93:1126-34 (2013) PMID:24290376 [AN2]
- Zhang X et al. Variants in TRIM44 Cause Aniridia by Impairing PAX6 Expression. Hum Mutat 36:1164-7 (2015) PMID:26394807 [AN3]
